Pathway: ubiquinone biosynthesis
Organism: Agrobacterium fabrum (strain C58 / ATCC 33970) (Agrobacterium tumefaciens (strain C58))

Class: Cofactor biosynthesis

Member: Ubiquinone/menaquinone biosynthesis C-methyltransferase UbiE, gene ubiE (Atu0320), UniProt Q8UIH5, EC 2.1.1.163, 2.1.1.201
  a 2-demethylmenaquinol + S-adenosyl-L-methionine = a menaquinol + S-adenosyl-L-homocysteine + H(+) [RHEA:42640]
  a 2-methoxy-6-(all-trans-polyprenyl)benzene-1,4-diol + S-adenosyl-L-methionine = a 5-methoxy-2-methyl-3-(all-trans-polyprenyl)benzene-1,4-diol + S-adenosyl-L-homocysteine + H(+) [RHEA:28286]
  Function: Methyltransferase required for the conversion of demethylmenaquinol (DMKH2) to menaquinol (MKH2) and the conversion of 2-polyprenyl-6-methoxy-1,4-benzoquinol (DDMQH2) to 2-polyprenyl-3-methyl-6-methoxy-1,4-benzoquinol (DMQH2).
  Evidence for the pathway: by sequence model
Member: Ubiquinone biosynthesis O-methyltransferase, gene ubiG (Atu3508), UniProt Q8UA66, EC 2.1.1.222, 2.1.1.64
  a 3-demethylubiquinol + S-adenosyl-L-methionine = a ubiquinol + S-adenosyl-L-homocysteine + H(+) [RHEA:44380]
  a 3-(all-trans-polyprenyl)benzene-1,2-diol + S-adenosyl-L-methionine = a 2-methoxy-6-(all-trans-polyprenyl)phenol + S-adenosyl-L-homocysteine + H(+) [RHEA:31411]
  Evidence for the pathway: by sequence model
